Organism: Cellulomonas uda

Member: Cellobiose phosphorylase, gene cbp, UniProt Q7WTR6, EC 2.4.1.20
  D-cellobiose + phosphate = alpha-D-glucose 1-phosphate + D-glucose [RHEA:19493] PMID:11042119
  Evidence for the pathway: curator inference

Pathway: cellulose degradation (glycan metabolism) in Cellulomonas uda.
